GLA (Homo sapiens): relations recorded in HumanCyc
The pairs below are inferred automatically from reactions and complexes. Any citations are for those, not for the pair itself.

GLA catalyses a step that precedes the step catalysed by ADPGK; B4GALT1 [PMID 11947697]; B4GALT2 [PMID 9405390]; GALK1 [PMID 12471562, 12694189, 15003450]; GCK [PMID 8325892]; H6PD [PMID 19804362]; HK1 [PMID 1637300]; HK2 [PMID 2177945, 21177945]; HK3 [PMID 21072205]; HKDC1; LALBA [PMID 11947697].
GLA controls consumption of alpha-D-galactoside [PMID 12471562, 15003450]; beta-melibiose; stachyose.
GLA controls production of D-galactopyranose; D-glucopyranose; alpha-D-galactose [PMID 39940, 3014515, 7504405, 8370580, 8804427, 12471562 and 2 more]; raffinose.